MAPK_large_19june2013 (GINsim logical model, repository sybila/biodivine-boolean-models) (part 1 of 2)

Logical model representing MAPK cascades activation following EGFR, FGFR3, TGFBR and DNA damage stimuli.
Proliferation, Apoptosis and Growth arrest outputs (in blue) provide a readout of the contributions of the three main MAPK pathways (ERK, p38, JNK) to cell fate decision.
Input signals are emphasised in pink, whereas the reference MAPK are emphasised in lila.


Species
- PDK1: levels 0-1. PDK1 = pyruvate dehydrogenase kinase, isozyme 1  VARIABLE: PDK1 activation level  PDK1 is a PI3K target, leading to activation of p70 and subsequent cell growth. Signaling proteins with pleckstrin-homology (PH) domains accumulate at sites of PI3K activation by directly binding to PI(3,4,5)P3. Of particular interest are the protein serine-threonine kinases Akt and phosphoinositide-dependent kinase 1 (PDK1). Association with PI(3,4,5)P3 at the membrane brings these proteins into proximity and facilitates phosphorylation of Akt by PDK1. This phosphorylation stimulates the catalytic activity of Ak
- FRS2: levels 0-1. FRS2 = fibroblast growth factor receptor substrate 2  VARIABLE: FRS2 phosphorylation level  FGF stimulation leads to phosphorylation of Shp2 on a tyrosine residue that forms a complex with an additional molecule of Grb2. Grb2/Sos complexes are thus recruited directly and indirectly via Shp2 upon tyrosine phosphorylation of FRS2a in response to growth factor stimulation. PMID:11447289  Spry is induced by activated ERK. It positively regulates EGFR signalling by sequestering Cbl (positive feedback in the model, from Spry to EGFR), whereas it negatively regulates FGFR signalling by sequestering G
- PI3K: levels 0-1. PIK3CA = phosphoinositide-3-kinase, catalytic, alpha polypeptide  VARIABLE: PI3K activation level  Grb2 recruits the docking protein Gab1, which is tyrosine phosphorylated by FGFR, leading to recruitment and activation of the PI3K-Akt cell survival pathway. EGF stimulates a cell survival pathway mediated by phosphoinositide 3-kinase (PI3K) and the protein kinase Akt by an indirect mechanism in which tyrosine phosphorylation of the docking protein Gab1 or ErbB3 by EGFR leads to recruitment and activation of PI3K. PMID:15567848  Recruitment and activation of PI 3-kinase by Gab1 results in a posi
- ELK1: levels 0-1. ELK1 = ELK1, member of ETS oncogene family  VARIABLE: ELK1 phosphorylation level  The rapid and efficient phosphorylation of Elk1 by ERKs is enabled by a direct interaction between the two proteins. PMID:16393692  ELK1 is a nuclear p38 target. PMID:20506250  ELK1 is a nuclear JNK target. ELK1 induces c-fos expression. PMID:11274345
- FOXO3: levels 0-1. FOXO3 = forkhead box O3  VARIABLE: FOXO3 phosphorylation level  JNK phosphorylates MST1 at serine 82, which leads to the enhancement of MST1 activation. The activation of MST1 phosphorylates FOXO3 at serine 207 and promotes cell death. PMID:20028971  FOXO3a promotes apoptosis through activation of PUMA. PMID:20978166  Phosphorylation of FOXO3 by Akt creates a binding site for the 14-3-3 family of proteins. The complex of FOXO3 and 14-3-3 is retained in the cytosol, blocking transcription of genes normally stimulated by FOXO3. PMID:12040186
- Growth_Arrest: levels 0-1. Phenotype  VARIABLE: growth arrest enablement  Cell growth arrest is induced through cyclin-dependent kinase inhibitor p21 WAF1/CIP1. PMID:8614832
- FGFR3: levels 0-1. FGFR3 = fibroblast growth factor receptor 3  VARIABLE: FGFR3 activation level  Grb2, bound to Cbl, does not interact directly with FGFR but, rather, binds to tyrosine-phosphorylated FRS2, promoting ubiquitination and degradation of FRS2 and FGFR PMID:15567848  FGF stimulation leads to phosphorylation of Shp2 on a tyrosine residue that forms a complex with an additional molecule of Grb2. Grb2/Sos complexes are thus recruited directly and indirectly via Shp2 upon tyrosine phosphorylation of FRS2a in response to growth factor stimulation. PMID:11447289  Binding of FGF to FGFR leads to tyrosine ph
- MSK: levels 0-1. RPS6KA4 = ribosomal protein S6 kinase, 90kDa, polypeptide 4 RPS6KA5 = ribosomal protein S6 kinase, 90kDa, polypeptide 5  VARIABLE: MSK (any isoform) phosphorylation level  MSK1 and MSK2 are potently activated (by phosphorylation) in vivo by ERK1/2 and p38 but not JNK. MSK1 mediates the mitogen-stimulated phoshphorylation of CREB. PMID:15187187  Translocation of ERK into the nucleus activates the mitogen activated and stress-activated protein kinase 1 (MSK1), a histone H3 kinase that can relax chromatin, thus making it more transcriptionally accessible. This alteration in the chromatin state in
- MDM2: levels 0-1. MDM2 = Mdm2, p53 E3 ubiquitin protein ligase homolog (mouse)  VARIABLE: MDM2 gene expression level  The Mdm2 protein is involved in an autoregulatory feedback loop with p53, thus controlling its activity. Increased p53 levels transactivate the MDM2 promoter causing its upregulation. The translated protein then binds to p53 and transports it to the proteasome for ubiquitin-mediated degradation. The resultant lowered p53 levels then reduce the levels of Mdm2. The MDM2 gene is, in turn, transcriptionally inhibited by p14, providing another fine level of control for p53 activity. PMID:17158541  Ef
- JNK: levels 0-1. MAPK8 = mitogen-activated protein kinase 8 MAPK9 = mitogen-activated protein kinase 9 MAPK10 = mitogen-activated protein kinase 10  VARIABLE: JNK (any isoform) phosphorylation level  p38 and JNK are activated after expression of GADD45, following stress, through MTK1. Expression of GADD45 genes in mammalian cells strongly activates co-expressed MTK1, as well as p38 and JNK, the MAPKs downstream of MTK1. TAO kinases are MAP3Ks that function upstream of p38 and JNK. PMID:21614932  DUSP1 preferentially inactivates JNK and p38. PMID:19436832  JNK phosphorylates MST1 at serine 82, which leads to th
- TGFBR: levels 0-1. TGFBR1 = transforming growth factor, beta receptor 1 TGFBR2 = transforming growth factor, beta receptor II (70/80kDa) TGFBR3 = transforming growth factor, beta receptor III  VARIABLE: TGFBR activation level  Smad-dependent gene expression can provoke p38 activation in response to TGFbeta. PMID:21614932  TGF-beta-induced ShcA phosphorylation induces ShcA association with Grb2 and Sos, thereby initiating the well-characterised pathway linking receptor tyrosine kinases with Erk MAP kinases. PMID:17673906
- AP1: levels 0-1. AP-1  VARIABLE: AP-1 formation  AP-1 is a heterodimer comprised of bZIP transcription factors, typically c-Jun and JunD, along with members of the fos (usually c-Fos) and ATF (usually ATF2) families. All bZIP transcription factors contain leucine zippers that enable homo- and heterodimerisation, and AP-1 components are organised into Jun-Jun, Jun-Fos, or Jun-ATF dimers. PMID:11274345  AP-1 mediated gene expression inhibits ERK phosphorylation. PMID:18039929
- SOS: levels 0-1. SOS1 = son of sevenless homolog 1 (Drosophila) SOS2 = son of sevenless homolog 2 (Drosophila)  VARIABLE: SOS (any isoform) recruitment by GRB2  Sos is recruited from the cytosol to the plasma membrane as a result of its constitutive interaction with Grb2. It is in an autoinhibited state. PMID:17496910  The signaling pathways activated by FGFRs substantially overlap with those activated by EGFRs. Grb2 molecules bound to FRS2 recruit the nucleotide exchange factor SOS, leading to the activation of the Ras-MAPK signaling cascade. The process of activating Ras requires the recruitment of proteins
- FGFR3_stimulus: levels 0-1; fixed. Model input  VARIABLE: any stimulus able to induce FGFR3 activation
- p38: levels 0-1. MAPK11 = mitogen-activated protein kinase 11 MAPK12 = mitogen-activated protein kinase 12 MAPK13 = mitogen-activated protein kinase 13 MAPK14 = mitogen-activated protein kinase 14  VARIABLE: p38 (any isoform) phosphorylation level  p38 and JNK are activated after expression of GADD45, following stress, through MTK1. Expression of GADD45 genes in mammalian cells strongly activates co-expressed MTK1, as well as p38 and JNK, the MAPKs downstream of MTK1. TAO kinases are MAP3Ks that function upstream of p38 and JNK. Activated p38 phosphorylates p53 at several residues, including Ser33, and thereby
- MAX: levels 0-1. MAX = MYC associated factor X  VARIABLE: MAX phosphorylation level  MAX interacts with the transcription factor c-Myc, enabling c-Myc to trans-activate at least a subset of its target genes. MAX is phosphorylated (and activated) by p38, through complex formation. PMID:11274345
- ERK: levels 0-1. MAPK1 = mitogen-activated protein kinase 1 MAPK3 = mitogen-activated protein kinase 3  VARIABLE: ERK (any isoform) phosphorylation level  Once activated, Raf family members are capable of initiating the phosphorylation cascade, whereby Raf activates MEK, and MEK in turn activates ERK. PMID:17496910  Spry is induced by activated ERK, through phosphorylation on Tyr55. PMID:15173823  Caspase 9 is efficiently phosphorylated on Thr125 by ERK in vitro, suggesting that it is targeted directly by ERK in vivo. This is one of the ways ERK plays its anti-apoptotic role. PMID:12792650  MSK1 and MSK2 are p
- EGFR_stimulus: levels 0-1; fixed. Model input  VARIABLE: any stimulus able to induce EGFR activation
- Apoptosis: levels 0-1. Phenotype  VARIABLE: apoptosis enablement  Modelling hypotheses: apoptosis is supposed to be enabled when at least a pro-apoptotic component is activated (p53, FOXO3) and no anti-apoptotic components are activated (ERK, BCL2).  FOXO3a promotes apoptosis through activation of PUMA. PMID:20978166  In response to genotoxic stress such as DNA damage, PUMA is transactivated by p53 (leading to apoptosis). PMID:19641508  Caspase 9 is efficiently phosphorylated on Thr125 by ERK in vitro, suggesting that it is targeted directly by ERK in vivo. This is one of the ways ERK plays its anti-apoptotic role.
- Proliferation: levels 0-1. Proliferation  VARIABLE: proliferation enablement  Proliferation is an output variable of the model.  Modelling hypotheses: proliferation is supposed to be enabled when both MYC and p70 are activated, and p21 (CDK inhibitor) is inactive  PDK1 is a PI3K target, leading to activation of p70 and subsequent cell growth. PMID:12040186  MYC contributes to E2F-induced cell cycle progression. PMID:11805123  Cell growth arrest is induced through cyclin-dependent kinase inhibitor p21 WAF1/CIP1. PMID:8614832
- BCL2: levels 0-1. BCL2 = B-cell CLL/lymphoma 2  VARIABLE: BCL2 activation level (implies gene expression)  Modelling hypotheses: CREB is needed for BCL2 gene expression, AKT is needed for BCL2 activation.  DUSP1, FOS, BCL2 are CREB target genes. PMID:19815709  Akt phosphorylation of the apoptosis-inducing protein Bad creates a binding site for 14-3-3 proteins and prevents Bad from binding to Bcl-2 family members Bcl-2 and Bcl-XL, thus releasing them for a cell survival response. PMID:12040186
- GADD45: levels 0-1. GADD45A = growth arrest and DNA-damage-inducible, alpha GADD45B = growth arrest and DNA-damage-inducible, beta GADD45G = growth arrest and DNA-damage-inducible, gamma  VARIABLE: GADD45 gene (any isoform) expression level  The GADD45 gene is inducible by various environmental stresses. Smad-dependent gene expression can provoke p38 activation in response to TGFbeta. GADD45beta was identified as the TGFbeta-inducible gene whose expression activates the p38 pathway. Expression of GADD45 genes in mammalian cells strongly activates co-expressed MTK1, as well as p38 and JNK, the MAPKs downstream of
- p21: levels 0-1. CDKN1A = cyclin-dependent kinase inhibitor 1A (p21, Cip1)  VARIABLE: p21 activation level  p21 is a direct substrate of AKT and this may regulate the subcellular localisation of p21. Phosphorylation of p21 by AKT correlated with its exit from the nucleus and with increased cell cycle progression. PMID:11882383  p21 is transcriptionally induced by the p53 protein. p21 is a CDK inhibitor. PMID:17158541  Cell growth arrest is induced through cyclin-dependent kinase inhibitor p21 WAF1/CIP1. PMID:8614832
- DNA_damage: levels 0-1; fixed. Model input  VARIABLE: DNA damaging agents/therapies action  ATM autophosphorylates itself at serine 1981 in response to DNA damage and some other cellular stresses. PMID:18235226
- SPRY: levels 0-1. SPRY2 = sprouty homolog 2 (Drosophila)  VARIABLE: SPRY2 phosphorylation level  Spry is induced by activated ERK, through phosphorylation on Tyr55. It positively regulates EGFR signalling by sequestering Cbl, whereas it negatively regulates FGFR signalling by sequestering Grb2 from FSR2. PMID:15173823
- RSK: levels 0-1. RPS6KA1 = ribosomal protein S6 kinase, 90kDa, polypeptide 1 RPS6KA2 = ribosomal protein S6 kinase, 90kDa, polypeptide 2 RPS6KA3 = ribosomal protein S6 kinase, 90kDa, polypeptide 3 RPS6KA6 = ribosomal protein S6 kinase, 90kDa, polypeptide 6  VARIABLE: RSK (any isoform) phosphorylation level  RSK2 is a well known ERK substrate in the cytoplasm and has been shown to undergo autophosphorylation after ERK phosphorylation. PMID:15239952  Phosphorylation by both ERKs and their downstream RSKs can stabilise the c-Fos protein for several hours. The combination of these phosphorylations allows c-Fos sus
- p53: levels 0-1. TP53 = tumor protein p53  VARIABLE: p53 phosphorylation level  ATM phosphorylates p53 at ser15 and stabilize it. PMID:15140942  Activated p38 phosphorylates p53 at several residues, including Ser33, and thereby increases the transcriptional activity of p53. Activated p53 then induces apoptosis in cells that have suffered extensive DNA damage. When the intensity of the damage is moderate, however, the cell can repair the damage and escape apoptotic cell death by down-regulating p38-p53 signaling. Under these conditions, p53-induced Wip1 phosphatase interacts with activated p38 and selectively d
- PLCG: levels 0-1. PLCG1 = phospholipase C, gamma 1 PLCG2 = phospholipase C, gamma 2 (phosphatidylinositol-specific)  VARIABLE: PLCG (any isoform) phosphorylation level  Binding of FGF to FGFR leads to tyrosine phosphorylation of PLCgamma. PMID:1656221  Tyrosine phosphorylation of PLC-gamma by EGF receptor leads to its activation. PMID:2472219  Recruitment to the membrane and tyrosine phosphorylation enhance the enzymatic activity of PLC-g, leading to the formation of two second messengers, diacylglycerol (DAG) and inositol 1,4,5-trisphosphate (IP3). IP3 releases Ca2+ from internal stores, which in turn acts in
- MEK1_2: levels 0-1. MAP2K1 = mitogen-activated protein kinase kinase 1 MAP2K2 = mitogen-activated protein kinase kinase 2  VARIABLE: MEK (any isoform) phosphorylation level  Once activated, Raf family members are capable of initiating the phosphorylation cascade, whereby Raf activates MEK, and MEK in turn activates ERK. PMID:17496910  MEK is continuously dephosphorylated by PP2A (PPP2CA), whose activity is stimulated by p38: p38 activity increases the physical association between PP2A and MEK/ERK complex. AP-1 mediated gene expression inhibits ERK phosphorylation. PMID:18039929
- TGFBR_stimulus: levels 0-1; fixed. Model input  VARIABLE: any stimulus able to induce TGFBR activation
- JUN: levels 0-1. JUN = jun proto-oncogene  VARIABLE: JUN phosphorylation level  AP-1 is a heterodimer comprised of bZIP transcription factors, typically c-Jun and JunD, along with members of the fos (usually c-Fos) and ATF (usually ATF2) families. All bZIP transcription factors contain leucine zippers that enable homo- and heterodimerisation, and AP-1 components are organised into Jun-Jun, Jun-Fos, or Jun-ATF dimers. JNK can phosphorylate the c-Jun trans-activating domain at Ser63 and Ser73. JNKs, but not the ERKs or p38s, binds c-Jun quite strongly. PMID:11274345
- EGFR: levels 0-1. EGFR = epidermal growth factor receptor  VARIABLE: EGFR activation level  The ubiquitin ligase Cbl interacts with EGFR directly and indirectly through Grb2, promoting ubiquitination and degradation of EGFR PMID:15567848  Spry is induced by activated ERK. It positively regulates EGFR signalling by sequestering Cbl (positive feedback in the model, from Spry to EGFR), whereas it negatively regulates FGFR signalling by sequestering Grb2 from FSR2 (negative feedback in the model, from Spry to FSR2). PMID:15173823  PKC may cause phosphorylation of EGFR, leading to a decrease in its activity. PMID:63
- CREB: levels 0-1. CREB1 = cAMP responsive element binding protein 1  VARIABLE: CREB phosphorylation level  MSK1 mediates the mitogen-stimulated phoshphorylation of CREB. PMID:15187187  DUSP1, FOS and BCL2 are CREB target genes. PMID:19815709
- MAP3K1_3: levels 0-1. MAP3K1 = mitogen-activated protein kinase kinase kinase 1 MAP3K2 = mitogen-activated protein kinase kinase kinase 2 MAP3K3 = mitogen-activated protein kinase kinase kinase 3  VARIABLE: MAP3K1/2/3 (any isoform) phosphorylation level  The GTP-dependent coupling of MEKK1 to Ras indicates that MEKK1 may be an effector for those agonists that recruit JNK through Ras-dependent mechanisms. MEKK1 selectively activates the endogenous JNK pathway. MEKK1 can activate MEK4 and MEK7 in vivo. MEKK2 and MEKK3 can activate JNK, p38 and ERK pathways. PMID:11274345